Organisms with evidence: Agrobacterium tumefaciens
Source: MetaCyc
The source copy stores no step order; order and directions below are inferred from shared metabolites.

Steps:
1. nitroglycerin + NAD(P)H => 1,3-dinitroglycerol + nitrite + NAD(P)+ (EC 1.7.1.-)
   enzyme: nitroglycerin reductase (1,3-dinitroglycerol-forming) [Agrobacterium tumefaciens], encoded by nerA (O31246); cofactors: FMN
   enzyme: nitroglycerin reductase (1,3-dinitroglycerol forming), gene not recorded; cofactors: FMN
   enzyme: nitroglycerin reductase (1,3-dinitroglycerol forming), encoded by xenB
2. 1,3-dinitroglycerol + NAD(P)H => 1-mononitroglycerol + nitrite + NAD(P)+ (EC 1.7.1.-)
   enzyme: 1,3-dinitroglycerol reductase, gene not recorded; cofactors: FMN
   enzyme: 1,3-dinitroglycerol reductase, encoded by xenB
3. nitroglycerin + NAD(P)H => nitrite + 1,2-dinitroglycerol + NAD(P)+ (EC 1.7.1.-)
   enzyme: nitroglycerin reductase (1,2-dinitroglycerol forming), gene not recorded; cofactors: FMN
   enzyme: nitroglycerin reductase (1,2-dinitroglycerol-forming) [Agrobacterium tumefaciens], encoded by nerA (O31246); cofactors: FMN
   enzyme: nitroglycerin reductase (1,2-dinitroglycerol forming), encoded by xenB
4. 1,2-dinitroglycerol + NAD(P)H => 1-mononitroglycerol + nitrite + NAD(P)+ (EC 1.7.1.-)
   enzyme: 1,2-dinitroglycerol reductase (1-mononitroglycerol forming), gene not recorded; cofactors: FMN
   enzyme: 1,2-dinitroglycerol reductase (1-mononitroglycerol forming), encoded by xenB
5. 1,2-dinitroglycerol + NAD(P)H => 2-mononitroglycerol + nitrite + NAD(P)+ (EC 1.7.1.-)
   enzyme: 1,2-dinitroglycerin reductase (2-mononitroglycerol forming), gene not recorded; cofactors: FMN
   enzyme: 1,2-dinitroglycerin reductase (2-mononitroglycerol forming), encoded by xenB
   follows step 3

Genes (2): nerA, xenB

Pathway name: nitroglycerin degradation

Identifier: P201-PWY
Synonyms: nitroglycerin denitration; glycerol trinitrate degradation
Pathway class: Degradation/Utilization/Assimilation - Other
Expected taxonomic range: Pseudomonadota
